Pathway figure: M1 macrophage metabolism
Paper: Macrophage Metabolism As Therapeutic Target for Cancer, Atherosclerosis, and Obesity. Xenia Geeraerts, et al. Front Immunol. 2017;8:289. PMC5350105, Figure 1
Automatic matches of the figure's words to Homo sapiens gene names (unchecked): AASS, FAS, ACLY, CIC, ME1, LDHA, CAD, MROS

Caption: M1 macrophage metabolism. M1 macrophage metabolism is characterized by enhanced aerobic glycolysis, converting glucose into lactate. M1 macrophages have an increased flux through the pentose phosphate pathway (PPP), generating NADPH, used for the generation of the anti-oxidant glutathione (GSH) and the inflammatory mediators nitric oxide (NO) and reactive oxygen species (ROS). In M1 macrophages, the tricarboxylic acid (TCA) cycle is broken in two places, leading to the accumulation of succinate and citrate. While the accumulation of succinate leads to HIF-1α stabilization and the transcription of pro-inflammatory and glycolytic genes, citrate is used for the generation of fatty acids, NO, ROS, and the synthesis of itaconate. Another aspect of M1 macrophage metabolism is the conversion of l-arginine to NO and l-citrulline. All important metabolic reactions present in M1/M2 macrophages are shown in black, reactions shown in gray are absent or less pronounced. The metabolic pathways strongly upregulated by M1/M2 macrophage polarization are highlighted by a colored shadow, the width of the shadow illustrates the weight of a particular pathway in the macrophage activation state. All metabolic enzymes are indicated in green. Dotted lines represent impaired metabolic reactions. Abbreviations: α-KG: α-ketoglutarate; AASS: aspartate–arginosuccinate shunt pathway; ACLY: ATP-citrate lyase; CAD: cis-aconitate decarboxylase; CIC: mitochondrial citrate carrier; ETC: electron transport chain; FAS: fatty acid synthase; GLUT: glucose transporter; HK: hexokinase; IDH: isocitrate dehydrogenase; iNOS: inducible nitric oxide synthase; LDH: lactate dehydrogenase; MCT: monocarboxylate transporter; ME: malic enzyme; OAA: oxaloacetate; PEP: phosphoenolpyruvate; PDH: pyruvate dehydrogenase; PFK: phosphofructokinase; SDH: succinate dehydrogenase; SLC: solute carrier.
